CBSS-84588.1.peg.1247

Functional roles, each with the reactions it catalyses.

Diaminopimelate epimerase (EC 5.1.1.7)
  rxn01974: LL-2,6-Diaminopimelate <=> meso-2,6-Diaminopimelate
Cysteine desulfurase (EC 2.8.1.7)
  rxn09310: ATP + L-Tyrosine + L-Cysteine + 1-deoxy-D-xylulose5-phosphate => H2O + CO2 + PPi + AMP + L-Alanine + H+ + 4-Methyl-5--2-phosphoethyl-thiazole + 4-Hydroxy-benzylalcohol

Class: Clustering-based subsystems > Lysine, threonine, methionine, and cysteine